acod1 (ZFIN:ZDB-GENE-081104-428)
Organism: Danio rerio
Type: Gene Ontology causal activity model

Annotated activities:
- acod1 acts causally upstream of or within defense response to bacterium [mutant phenotype: PMID 23931757]
- acod1 acts causally upstream of or within regulation of reactive oxygen species biosynthetic process [mutant phenotype: PMID 23931757]